probable major facilitator superfamily (MFS) transporter probable MFS transporter (PA1144)

Organism: Pseudomonas aeruginosa PAO1
Location: Cytoplasmic Membrane
General function: transport, transmembrane transport
Specific function: transporter activity

Gene Ontology:
Component: integral component of membrane
Function: transporter activity
Process: transport; transmembrane transport